Degradation of CRY

Organism: Drosophila melanogaster
Source: Reactome R-DME-538864

Part of: Circadian Clock pathway

Spatzle (SPZ) dimer binding leads to Toll (TL) receptor homodimerisation and activation.
Evidence (PubMed): 16139204

Steps in order:

Reaction 1: Nuclear JET binds CRY, facilitating its ubiquitination
After Timeless (TIM) levels drop when it is degraded by the 26S proteasome, the F-box domain containing protein Jetlag (JET) binds to cryptochrome (CRY), facilitating its ubiquitination and marking it for processing by the 26S proteasome. In this model for the Circadian Clock pathway we are assuming that the cytoplasmic and nuclear mechanisms for CRY degradation are the same.
Equation: UBI-P63E + JET + CRY => UBI-P63E:CRY:JET
Location: nucleoplasm
Enzyme or catalyst: JET, ubiquitin-like ligase-substrate adaptor activity
Where:
  UBI-P63E = any of UBI-P63E 1, UBI-P63E 10, UBI-P63E 11 (RpS27A), UBI-P63E 2, UBI-P63E 3, UBI-P63E 4, UBI-P63E 5, UBI-P63E 6, UBI-P63E 7, UBI-P63E 8, UBI-P63E 9
  UBI-P63E:CRY:JET = complex of UBI-P63E, JET, CRY
Evidence (PubMed): 19185492
Follows, from another pathway: JET binds phosphorylated nuclear TIM, facilitating its ubiquitination (in Degradation of TIM); Nuclear TIM is degraded by the 26S proteasome (in Degradation of TIM)
Leads to: step 2

Reaction 2: Nuclear CRY is degraded by the 26S proteasome
Ubiquitinated cryptochrome (CRY) is degraded by the 26S proteasome.
Equation: UBI-P63E:CRY:JET => UBI-P63E + JET
Location: nucleoplasm
Enzyme or catalyst: 26S proteasome, endopeptidase activity
Where:
  26S proteasome = complex of UCH-L3 (Uch-L5), PROSalpha7, RPT4, PROS25 (Prosalpha2), PROS26 (Prosbeta6), PROS28.1 (Prosalpha4), PROS45 (Rpt6), PROSMA5 (Prosalpha5), RPN7, CG13779 (Sem1), MOV34 (Rpn8), RPN2, CG17331 (Prosbeta4), RPN5, PROSbeta2, RPN11, CG5384 (Usp14), PROS54 (Rpn10), CG12000 (Prosbeta7), MND, RPT3, PROSbeta5, RPN9, PROSbeta3, I(2)05070 (Prosbeta1), RPT1, RPN6, PROS26.4 (Rpt2), TBP-1 (Rpt5), PROS35 (Prosalpha6), DOX-A2 (Rpn3), PROSalpha6 (Prosalpha1), RPN1, RPN12
Evidence (PubMed): 19185492, 15178801, 11585911, 18519643
Leads to: step 1
Leads on, in another pathway, to: JET binds phosphorylated nuclear TIM, facilitating its ubiquitination (in Degradation of TIM)

Reaction 3: Cytosolic JET binds to CRY, facilitating its ubiquitination
After Timeless (TIM) levels drop when it is degraded by the 26S proteasome, the F-box domain containing protein Jetlag (JET) binds to cryptochrome (CRY), facilitating its ubiquitination, marking it for processing by the 26S proteasome. In this model for the Circadian Clock pathway we are assuming that the cytoplasmic and nuclear mechanisms for CRY degradation are the same.
Equation: JET + CRY + UBI-P63E => UBI-P63E:CRY:JET
Location: cytosol
Enzyme or catalyst: JET, ubiquitin-like ligase-substrate adaptor activity
Evidence (PubMed): 19185492
Follows, from another pathway: JET binds cytosolic TIM, facilitating its ubiquitination (in Degradation of TIM); Cytosolic TIM is degraded by the 26S proteasome (in Degradation of TIM)
Leads to: step 4

Reaction 4: Cytosolic CRY is degraded by the 26S proteasome
Ubiquitinated cryptochrome (CRY) is degraded by the 26S proteasome.
Equation: UBI-P63E:CRY:JET => JET + UBI-P63E
Location: cytosol
Enzyme or catalyst: 26S proteasome, endopeptidase activity
Evidence (PubMed): 19185492, 11585911
Leads to: step 3
Leads on, in another pathway, to: JET binds cytosolic TIM, facilitating its ubiquitination (in Degradation of TIM)

Participating genes (39): Prosalpha1, Prosalpha2, Prosalpha4, Prosalpha5, Prosalpha6, Prosalpha7, Prosbeta1, Prosbeta2, Prosbeta3, Prosbeta4, Prosbeta5, Prosbeta6, Prosbeta7, RpL40, RpS27A, Rpn1, Rpn10, Rpn11, Rpn12, Rpn2, Rpn3, Rpn5, Rpn6, Rpn7, Rpn8, Rpn9, Rpt1, Rpt2, Rpt3, Rpt4, Rpt5, Rpt6, Sem1, Ubi-p63E, Uch-L5, Usp14, cry, jet, mnd